MNXR104191: Galactose/N-acetylglucosamine 6-O-sulfotransferase, Golgi apparatus

Reaction: adenosine 3',5'-bisphosphate (MNXM1103458) + Keratan sulfate II biosynthesis, precursor 9 (MNXM12024) = 3'-phosphoadenylyl sulfate (MNXM1104555) + Keratan sulfate II biosynthesis, precursor 8 (MNXM12022)
Not balanced or not checked.
Compounds:
- adenosine 3',5'-bisphosphate (MNXM1103458; chebi:58343), C10H11N5O10P2, charge -4, SMILES NC1=NC=NC2=C1N=CN2[C@@H]1O[C@H](COP(=O)([O-])[O-])[C@@H](OP(=O)([O-])[O-])[C@H]1O
- Keratan sulfate II biosynthesis, precursor 9 (MNXM12024; biggM:ksii_core4_pre9)
- 3'-phosphoadenylyl sulfate (MNXM1104555; chebi:58339), C10H11N5O13P2S, charge -4, SMILES NC1=NC=NC2=C1N=CN2[C@@H]1O[C@H](COP(=O)([O-])OS(=O)(=O)[O-])[C@@H](OP(=O)([O-])[O-])[C@H]1O
- Keratan sulfate II biosynthesis, precursor 8 (MNXM12022; biggM:ksii_core4_pre8)

The same reaction in each source database:
- BiGG S6T17g (Galactose/N-acetylglucosamine 6-O-sulfotransferase, Golgi apparatus): H+ + Keratan sulfate II biosynthesis, precursor 9 + Adenosine 3',5'-bisphosphate = Keratan sulfate II biosynthesis, precursor 8 + 3'-Phosphoadenylyl sulfate
